Organism: Homo sapiens

Complexes listed under this subunit:
- [this subunit] x4 [PDB; PDB:9bha, PDB:5a9j, PDB:9asj, PDB:9asl, PDB:9bh7, PDB:9bpa, PDB:9bh6, PDB:7zx1]

Subunit: POLQ